Complex: Grip-Glur2/3-liprin-alpha complex
Organism: Rattus norvegicus
Source: CORUM 5.0

Subunits:
1. Gria2
2. Gria3
3. Grip1
4. Ppfia4